Organism: Bacillus anthracis

Member: Anhydro-N-acetylmuramic acid kinase, gene anmK (BA_2465), UniProt Q81QG0, EC 2.7.1.170
  1,6-anhydro-N-acetyl-beta-muramate + ATP + H2O = N-acetyl-D-muramate 6-phosphate + ADP + H(+) [RHEA:24952]
  Evidence for the pathway: by sequence model

Pathway: peptidoglycan recycling (cell wall biogenesis) in Bacillus anthracis.
